Ovarian cancer
Organism: Homo sapiens
Source: UniProt tissue, tissue

Members (11):
FAT2, FILIP1L, HEMGN, IFITM1, MUC1, NACC1, PRSS55, PXDN, RAB25, SELENBP1, SLC35C2